# IKBKB (inhibitor of nuclear factor kappa B kinase subunit beta)

Organism: Homo sapiens
Source: PhosphoSitePlus regulatory sites

Modified sites with a known effect (14):
- K147 ubiquitylation: RIIHRDLkPENIVLQ | domain Pkinase | function: activity, induced; enzymatic activity, induced; phosphorylation | process: signaling pathway regulation | note: increases STAT3 phosphorylation, activation and signaling; induces STAT3 signaling | PMID 25486864; 30335863
- K163 ubiquitylation: GEQRLIHkIIDLGYA | domain Pkinase | function: activity, induced; phosphorylation | process: signaling pathway regulation | note: induces phosphorylation and activation of IKKB and it's substrates, regulation of signaling from cell surface TNF-R1 | PMID 16267042
- Y169 phosphorylation: HKIIDLGyAKELDQG | domain Pkinase | function: enzymatic activity, induced | process: signaling pathway regulation | note: MAPK signaling | PMID 37973455
- K171 ubiquitylation: IIDLGYAkELDQGSL | domain Pkinase | function: activity, induced; phosphorylation | process: signaling pathway regulation | note: increases STAT3 phosphorylation, activation and signaling | PMID 25486864
- S177 phosphorylation: AKELDQGsLCTSFVG | domain Pkinase | function: molecular association, regulation; ubiquitination; intracellular localization; phosphorylation; enzymatic activity, induced | process: cell cycle regulation; carcinogenesis, induced; cell growth, induced; transcription, induced; transcription, inhibited; signaling pathway regulation | protein binding: IKKA (induced) | note: TRIM26 enhances TLRs-induced NF-kB and MAPK signaling.; induces IKB phosphorylation; regulates NFkB signaling; induces induces nuclear localization of p65,  thus inducing the TNFa/NF-kB signaling pathway | PMID 10195894; 11325957; 11460167; 16267042; 18930133; 23123196; 24833394; 33139544; 34017102; 35173553; 35339487; 35525271; 9346484
- S181 phosphorylation: DQGSLCTsFVGTLQY | domain Pkinase | function: activity, induced; molecular association, regulation; protein stabilization; ubiquitination; intracellular localization; phosphorylation; enzymatic activity, induced | process: cell cycle regulation; carcinogenesis, induced; transcription, induced; transcription, altered; signaling pathway regulation; cell growth, induced; cell motility, altered; transcription, inhibited | protein binding: IKKA (induced) | note: NFkB pathway; induces IKB phosphorylation; regulates NFkB signaling; induces induces nuclear localization of p65,  thus inducing the TNFa/NF-kB signaling pathway | PMID 10195894; 11325957; 11460167; 16267042; 17150968; 18930133; 18950704; 19073147; 24833394; 33139544; 35173553; 35339487; 35476515; 35525271; 9346484
- Y188 phosphorylation: SFVGTLQyLAPELLE | domain Pkinase | function: activity, induced | process: transcription, altered | PMID 12645577; 12707358
- Y199 phosphorylation: ELLEQQKyTVTVDYW | domain Pkinase | function: activity, induced; molecular association, regulation | process: transcription, altered | PMID 12645577; 12707358; 26353931
- K238 ubiquitylation: WHSKVRQkSEVDIVV | function: molecular association, regulation; phosphorylation | protein binding: NFkB-p105 (disrupted) | note: ubiquitylation inhibits phosphorylation of p105 | PMID 33523871
- S258 phosphorylation: GTVKFSSsLPYPNNL | domain Pkinase | function: protein degradation; ubiquitination | process: carcinogenesis, induced; cell growth, induced | PMID 36923932
- S733 O-GlcNAc: TVREQDQsFTALDWS | domain IKKbetaNEMObind | process: carcinogenesis, induced | note: enhanced in transformed human fibroblasts, enhanced glucose metabolism | PMID 19202066
- S733 phosphorylation: TVREQDQsFTALDWS | domain IKKbetaNEMObind | function: molecular association, regulation; phosphorylation | process: cell differentiation, inhibited; transcription, inhibited | protein binding: IKKG (disrupted) | PMID 18957422; 35966593
- S740 phosphorylation: SFTALDWsWLQTEEE | domain IKKbetaNEMObind | function: molecular association, regulation | protein binding: IKKG (disrupted) | PMID 18957422
- S750 phosphorylation: QTEEEEHsCLEQAS_ | function: O-GlcNAc glycosylation; molecular association, regulation; enzymatic activity, inhibited | protein binding: IKKG (disrupted) | note: S750 phosphorylation inhibits S733 O-GlcNAc and IKKB activity | PMID 18957422; 19202066

Protein type: EC 2.7.11.10; KINASE; Kinase, protein; Protein kinase, Other; Protein kinase, Ser/Thr (non-receptor)
UniProt: O14920
